Class: voltage-gated ion channel

Ligands:
Approved drug: astemizole (channel blocker, non-selective; pIC50 9.0; human; PMID 10376921)
Approved drug: cisapride (channel blocker; pIC50 7.4; human; PMID 9395068)
Approved drug: cisapride (channel blocker; pIC50 8.0; human; PMID 40257122)
Approved drug: disopyramide (channel blocker, inhibition, non-selective; pIC50 4.0; human; PMID 12873512)
Approved drug: dofetilide (channel blocker, inhibition, selective; pKi 8.2; human; PMID 17536794)
Approved drug: halofantrine (channel blocker, inhibition; pIC50 7.4; human; PMID 19222165)
Approved drug: ibutilide (channel blocker, selective; pIC50 7.6-8.0; human; PMID 12873512, 15266014)
Approved drug: riluzole (channel blocker, inhibition; pIC50 4.3; human; PMID 18955585)
Approved drug: terfenadine (channel blocker, non-selective; pIC50 7.3; human; PMID 9395068)
Approved drug: zorifertinib (inhibitor, inhibition; pIC50 4.9; human; PMID 26313252)
A-935142 (activator; human; PMID 19426677)
ICA-105574 (activator, activation; pEC50 6.3; human; PMID 19805508)
KB-130015 (activator, activation; pEC50 4.9; human; PMID 20097192)
NS1643 (activator, activation; pEC50 5.0; human; PMID 16284303, 16219910)
NS3623 (activator, activation; pEC50 4.1; human; PMID 16825484)
PD-118057 (activator; human; PMID 15976038)
PD-307243 (activator; human; PMID 18042732)
RPR260243 (activator; human; PMID 15548764)
VU0405601 (activator, activation; pEC50 4.9-5.0; human; PMID 23033485)
ginsenoside Rg3 (activator, activation; pEC50 6.4; human; PMID 21586280)
rottlerin (activator, activation; pEC50 6.5; human; PMID 16928897)
LUF7244 (allosteric modulator, negative; pIC50 5.4; human; PMID 27071825)
γ-KTx1.7 (channel blocker; pKd 7.9; human; PMID 18338253)
AZD3778 (channel blocker, inhibition; pIC50 4.8; human; PMID 23031591)
BeKm-1 (channel blocker; pKd 7.7; rat; PMID 16497878)
BeKm-1 (channel blocker; pKd 8.2; human; PMID 15137031)
E4031 (channel blocker, family selective; pIC50 8.1; human; PMID 9449325)
E4031 (channel blocker; pKd 7.0; rat; PMID 9390998)
ErgTx-1 (channel blocker; pKd 8.3; human; PMID 16497878)
ErgTx-1 (channel blocker; pKd 8.2; rat; PMID 16497878)
MK-7145 (channel blocker, inhibition; pIC50 4.7; human; PMID 27437080)
APETx-1 (gating inhibitor, inhibition; pIC50 7.5; human; PMID 12815161)
APETx-1 (gating inhibitor; pKd 7.4; human; PMID 17473056)
DA-302168S (inhibitor, inhibition; pIC50 4.5; human; PMID 40257122)
PF-04885614 (inhibitor, inhibition; pIC50 5.7; human)
danuglipron (inhibitor, inhibition; pIC50 5.0; human; PMID 40257122)
nemiralisib (inhibitor, inhibition; pIC50 5.5; human; PMID 26301626)

Target: Kv11.1
Family: Voltage-gated potassium channels (Kv)
Genes: human KCNH2; mouse Kcnh2; rat Kcnh2